Organism: Homo sapiens
Source: HGNC, mainclass

Members (2):
PCCA, PCCB

Category: Propionyl-CoA carboxylase subunits